Relations of Homo sapiens CST9L in Comparative Toxicogenomics Database, through Pathway Commons
Pathway Commons computed the links between genes from records about chemicals. Many just mean that two genes share a chemical or a treatment in the cited papers.

CST9L is affected by CGP 52608 [PMID 28238834]; benzo[a]pyrene [PMID 27901495]; cetrorelix [PMID 18160741]; desogestrel [PMID 18160741]; methotrexate [PMID 24449571]; testosterone enanthate [PMID 18160741].
CST9L is in a complex with RORA.